RHEA:39215: (2E)-hexacosenoyl-CoA + NADPH + H(+) = hexacosanoyl-CoA + NADP(+)

Left side:
- (2E)-hexacosenoyl-CoA [trans-2-hexacosenoyl-CoA(4−)]: CHEBI:74281; formula C47H80N7O17P3S, charge -4; SMILES CCCCCCCCCCCCCCCCCCCCCCC/C=C/C(=O)SCCNC(=O)CCNC(=O)[C@H](O)C(C)(C)COP(=O)([O-])OP(=O)([O-])OC[C@H]1O[C@@H](n2cnc3c(N)ncnc32)[C@H](O)[C@@H]1OP(=O)([O-])[O-]
- NADPH [NADPH(4−)]: CHEBI:57783; formula C21H26N7O17P3, charge -4; SMILES NC(=O)C1=CN([C@@H]2O[C@H](COP(=O)([O-])OP(=O)([O-])OC[C@H]3O[C@@H](n4cnc5c(N)ncnc54)[C@H](OP(=O)([O-])[O-])[C@@H]3O)[C@@H](O)[C@H]2O)C=CC1
- H(+) [hydron]: CHEBI:15378; formula H, charge 1; SMILES [H+]
Right side:
- hexacosanoyl-CoA [hexacosanoyl-CoA(4−)]: CHEBI:64868; formula C47H82N7O17P3S, charge -4; SMILES CCCCCCCCCCCCCCCCCCCCCCCCCC(=O)SCCNC(=O)CCNC(=O)[C@H](O)C(C)(C)COP(=O)([O-])OP(=O)([O-])OC[C@H]1O[C@@H](n2cnc3c(N)ncnc32)[C@H](O)[C@@H]1OP(=O)([O-])[O-]
- NADP(+) [NADP(3−)]: CHEBI:58349; formula C21H25N7O17P3, charge -3; SMILES NC(=O)c1ccc[n+]([C@@H]2O[C@H](COP(=O)([O-])OP(=O)([O-])OC[C@H]3O[C@@H](n4cnc5c(N)ncnc54)[C@H](OP(=O)([O-])[O-])[C@@H]3O)[C@@H](O)[C@H]2O)c1
Reaction SMILES (left to right): CCCCCCCCCCCCCCCCCCCCCCC/C=C/C(=O)SCCNC(=O)CCNC(=O)[C@H](O)C(C)(C)COP(=O)([O-])OP(=O)([O-])OC[C@H]1O[C@@H](N2C=NC3=C2N=CN=C3N)[C@H](O)[C@@H]1OP(=O)([O-])[O-].NC(=O)C1=CN([C@@H]2O[C@H](COP(=O)([O-])OP(=O)([O-])OC[C@H]3O[C@@H](N4C=NC5=C4N=CN=C5N)[C@H](OP(=O)([O-])[O-])[C@@H]3O)[C@@H](O)[C@H]2O)C=CC1.[H+]>>CCCCCCCCCCCCCCCCCCCCCCCCCC(=O)SCCNC(=O)CCNC(=O)[C@H](O)C(C)(C)COP(=O)([O-])OP(=O)([O-])OC[C@H]1O[C@@H](N2C=NC3=C2N=CN=C3N)[C@H](O)[C@@H]1OP(=O)([O-])[O-].NC(=O)C1=CC=C[N+]([C@@H]2O[C@H](COP(=O)([O-])OP(=O)([O-])OC[C@H]3O[C@@H](N4C=NC5=C4N=CN=C5N)[C@H](OP(=O)([O-])[O-])[C@@H]3O)[C@@H](O)[C@H]2O)=C1
Status: approved, chemically balanced.
Gene Ontology function: GO:0019166 trans-2-enoyl-CoA reductase (NADPH) activity
Specific form of: a very-long-chain 2,3-saturated fatty acyl-CoA + NADP(+) = a very-long-chain (2E)-enoyl-CoA + NADPH + H(+) (RHEA:14473)

Enzymes curated in Swiss-Prot (1 proteins, 1 organisms):
- Saccharomyces cerevisiae (strain ATCC 204508 / S288c) (Baker's yeast): TSC13, Very-long-chain enoyl-CoA reductase (Q99190; physiological direction left-to-right; experimental; PMID:17719544)

Literature: PMID:12482854
